L-lysine fermentation to acetate and butanoate

Organisms with evidence: Clostridium subterminale, Fusobacterium nucleatum, Acetoanaerobium sticklandii, Clostridium acetobutylicum ATCC 824, Pseudomonas simiae, Homo sapiens, Enterococcus faecalis, Clostridium kluyveri, Cupriavidus necator, Metallosphaera sedula, Escherichia coli str. K-12 substr. MG1655, Cereibacter sphaeroides, Methylibium petroleiphilum PM1, Saccharomyces cerevisiae, Arabidopsis thaliana, Methanothermococcus thermolithotrophicus, Fructilactobacillus sanfranciscensis, Clostridium acetobutylicum, Mycoplasmoides pneumoniae M129, Paracoccus denitrificans, Roseovarius nubinhibens ISM, Chlamydomonas reinhardtii, Thermotoga maritima, Salmonella enterica subsp. enterica serovar Typhimurium str. LT2, Methanosarcina thermophila
Source: MetaCyc
The source copy stores no step order; order and directions below are inferred from shared metabolites.

Identifier: P163-PWY
Synonyms: L-lysine fermentation to acetate and butanoate,3-keto-5-aminohexanoate pathway; L-lysine fermentation to acetate and butyrate; L-lysine fermentation to acetic acid and butanoic acid
Pathway class: Fermentation to Acetate; Fermentation to Butanoate; L-lysine Degradation
Part of: superpathway of L-lysine degradation
Expected taxonomic range: Bacteria
Key reactions: lysine 2,3-aminomutase

Reactions in order:
1. L-lysine => L-β-lysine (EC 5.4.3.2; LYSINE-23-AMINOMUTASE-RXN)
   enzyme: lysine 2,3-aminomutase [Clostridium subterminale], encoded by kamA (Q9XBQ8); cofactors: S-adenosyl-L-methionine, Fe2+, pyridoxal 5'-phosphate; inhibited by o-phenanthroline, S-adenosyl-L-homocysteine (competitive), D-cycloserine, D-penicillamine, S-(2-aminoethyl)-L-cysteine (competitive), isoniazid, hydroxylamine, Co2+, 2,2'-dipyridyl
   enzyme: L-lysine 2,3-aminomutase [Fusobacterium nucleatum], encoded by kamA (FN1866)
2. L-β-lysine <=> (3S,5S)-3,5-diaminohexanoate (EC 5.4.3.3; BETA-LYSINE-56-AMINOMUTASE-RXN)
   enzyme: L-β-lysine-5,6-aminomutase [Fusobacterium nucleatum], encoded by kamE (FN1862) + kamD (FN1863)
   enzyme: lysine 5,6-aminomutase, gene not recorded (protein lysine 5,6-aminomutase α subunit + lysine 5,6-aminomutase β subunit); cofactors: adenosylcobalamin, pyridoxal 5'-phosphate; inhibited by hydroxylamine, Rb+, sodium tetrahydridoborate, Li+, isoniazid, hydrazine, K+, phenylhydrazine, ammonium, Cs+, Na+
   enzyme: L-beta-lysine-5,6-aminomutase [[Clostridium] sticklandii], encoded by kamE, kamD
3. (3S,5S)-3,5-diaminohexanoate + NAD+ + H2O => H+ + (S)-5-amino-3-oxohexanoate + ammonium + NADH (EC 1.4.1.11; 1.4.1.11-RXN)
   enzyme: 3,5-diaminohexanoate dehydrogenase [Fusobacterium nucleatum], encoded by kdd (FN1867)
   enzyme: L-erythro-3,5-diaminohexanoate dehydrogenase, gene not recorded (protein L-erythro-3,5-diaminohexanoate dehydrogenase subunit); inhibited by D-erythro-3,5-diaminohexanoate (noncompetitive), NADH (uncompetitive)
4. (S)-5-amino-3-oxohexanoate + acetyl-CoA <=> (S)-3-aminobutanoyl-CoA + acetoacetate (EC 2.3.1.247; R125-RXN)
   enzyme: (S)-5-amino-3-oxohexanoate cleavage enzyme [Fusobacterium nucleatum], encoded by kce (FN1868); inhibited by phosphate, EDTA, Mn2+, 2-mercaptoethanol, Co2+
   enzyme: (S)-5-amino-3-oxohexanoate cleavage enzyme, gene not recorded (protein 3-keto-5-aminohexanoate cleavage enzyme subunit); activated by Mn2+, Co2+; inhibited by p-chloromercuribenzoate, Cu2+, phosphate, EDTA, Zn2+, 5,5'-dithio-bis-2-nitrobenzoate
   follows step 8
5. (S)-3-aminobutanoyl-CoA => ammonium + crotonyl-CoA (EC 4.3.1.14; 4.3.1.14-RXN)
   enzyme: L-3-aminobutyryl coenzyme A deaminase, gene not recorded; activated by L-dithiothreitol; inhibited by p-chloromercuribenzoate, 6,6'-dithiodinicotinate, N-ethylmaleimide, iodoacetamide, Ca2+, Mg2+
   enzyme: 3-aminobutyryl-CoA deaminase [Fusobacterium nucleatum], encoded by kal (FN1869)
6. crotonyl-CoA + 2 NADH + 2 oxidized ferredoxin [iron-sulfur] cluster => butanoyl-CoA + 2 NAD+ + 2 reduced ferredoxin [iron-sulfur] cluster (EC 1.3.1.109; RXN-16834)
   enzyme: butanoyl-CoA dehydrogenase (NAD+, ferredoxin), gene not recorded
7. butanoyl-CoA + acetoacetate <=> butanoate + acetoacetyl-CoA (EC 2.8.3.9; 2.8.3.9-RXN)
   enzyme: butyryl-CoA:acetoacetate CoA-transferase, gene not recorded
   enzyme: butyrate-acetoacetate CoA-transferase [Clostridium acetobutylicum], encoded by ctfA (CA_P0163) + ctfB (CA_P0164); inhibited by acetoacetate, acetone, acetyl-CoA, pyruvate, butan-2-one, propan-1-ol, coenzyme A, butanoyl-CoA, butan-1-ol
   follows step 4
8. acetoacetyl-CoA + coenzyme A <=> 2 acetyl-CoA (EC 2.3.1.16, 2.3.1.9; ACETYL-COA-ACETYLTRANSFER-RXN)
   enzyme: acetyl-CoA C-acetyltransferase [Pseudomonas simiae], encoded by PS417_10515 (A0A1N7U0F8)
   enzyme: acetyl-CoA acetyltransferase [Homo sapiens], encoded by ACAT1 (P24752); activated by Na+ (allosteric), K+ (allosteric)
   enzyme: acetyl-CoA C-acetyltransferase [Enterococcus faecalis], encoded by mvaE (Q9FD70); inhibited by coenzyme A (competitive)
   enzyme: acetyl-CoA acetyltransferase [Clostridium kluyveri], encoded by thlA1 (A5N3I5); cofactors: L-selenomethionine
   enzyme: acetyl-CoA C-acetyltransferase, gene not recorded (protein acetyl-CoA C-acetyltransferase monomer)
   enzyme: acetyl-CoA acetyltransferase [Cupriavidus necator], encoded by phbA (H16_A1438)
   enzyme: acetyl-CoA C-acetyltransferase [Cupriavidus necator], encoded by bktB (H16_A1445)
   enzyme: acetoacetyl-CoA β-ketothiolase [Metallosphaera sedula], encoded by Msed_0656 (A4YEH9)
   enzyme: acetoacetyl-CoA thiolase, gene not recorded
   enzyme: acetyl-CoA acetyltransferase [Escherichia coli], encoded by atoB (b2224); inhibited by acetoacetyl-CoA; located in cytosol
   enzyme: acetyl-CoA acetyltransferase [Cereibacter sphaeroides], encoded by phaA (Q3IZW1)
   enzyme: acetyl-CoA acetyltransferase [Homo sapiens], encoded by ACAT2 (Q9BWD1)
   enzyme: acetyl-CoA acetyltransferase [Clostridium acetobutylicum], encoded by thl (CA_C2873); inhibited by iodoacetamide, 5,5'-dithio-bis-2-nitrobenzoate, coenzyme A (competitive), ATP, butanoyl-CoA; located in cytosol
   enzyme: acetyl-CoA C-acetyltransferase [Methylibium petroleiphilum PM1], encoded by Mpe_A3367 (A2SL81)
   enzyme: acetyl-CoA acetyltransferase [Saccharomyces cerevisiae], encoded by ERG10 (YPL028W); located in cytoplasm
   enzyme: acetyl-CoA acetyltransferase [Arabidopsis thaliana], encoded by AACT2, AACT1
   enzyme: acetyl-CoA acetyltransferase [Methanothermococcus thermolithotrophicus], encoded by mvaE (A0A384E138)
9. phosphate + acetyl-CoA <=> acetyl phosphate + coenzyme A (EC 2.3.1.8; PHOSACETYLTRANS-RXN)
   enzyme: phosphotransacetylase [Lactobacillus sanfranciscensis], encoded by pta (Q9F1X6)
   enzyme: phosphotransacetylase [Clostridium acetobutylicum], encoded by pta (CA_C1742); activated by K+, ammonium; inhibited by Na+
   enzyme: phosphate acetyltransferase [Escherichia coli], encoded by pta (b2297); activated by phosphoenolpyruvate, pyruvate; inhibited by NADH (noncompetitive), pyruvate, NADPH (noncompetitive), phosphoenolpyruvate, ATP (noncompetitive), ADP (noncompetitive); located in cytosol
   enzyme: phosphotransacetylase, gene not recorded; cofactors: K+; inhibited by phosphate, Na+, sulfate, arsenate
   enzyme: phosphate acetyltransferase [Mycoplasma pneumoniae], encoded by pta (MPN_428); located in cytosol
   enzyme: phosphotransacetylase, gene not recorded
   enzyme: phosphate acetyltransferase [Paracoccus denitrificans], encoded by pta (P39197)
   enzyme: phosphate acetyltransferase, gene not recorded
   enzyme: phosphate acetyltransferase [Roseovarius nubinhibens], encoded by pta (A3SR26)
   enzyme: phosphate acetyltransferase [Escherichia coli], encoded by eutD (b2458); activated by pyruvate; located in cytosol
   enzyme: phosphate acetyltransferase [Chlamydomonas reinhardtii], encoded by PAT2 (A8IZZ9); located in chloroplast
   enzyme: phosphate acetyltransferase [Thermotoga maritima], encoded by pta (TM_1130); activated by Mg2+, ammonium chloride; inhibited by ammonium sulfate; located in cytosol
   enzyme: phosphate acetyltransferase [Salmonella enterica], encoded by pduL (STM2047)
   enzyme: phosphate acetyltransferase [Clostridium kluyveri], encoded by pta (A5N801)
   enzyme: phosphate acetyltransferase [Methanosarcina thermophila], encoded by pta; located in plasma membrane
10. ADP + acetyl phosphate <=> ATP + acetate (EC 2.7.2.15, 2.7.2.1; ACETATEKIN-RXN)
   enzyme: acetate kinase [Salmonella enterica], encoded by eutP (STM2469), eutQ (STM2468)
   enzyme: acetate kinase, gene not recorded
   enzyme: acetate kinase [[Clostridium] sticklandii], encoded by ackA (E3PRH0)
   enzyme: acetate kinase [Escherichia coli], encoded by purT (b1849); located in cytosol
   enzyme: acetate kinase [Thermotoga maritima], encoded by ackA (TM_0274); cofactors: Mn2+; located in cytosol
   enzyme: acetate kinase [Clostridium acetobutylicum], encoded by ackA (CA_C1743); cofactors: Mn2+; inhibited by p-hydroxymercuribenzoate, Hg2+
   enzyme: acetate kinase, gene not recorded (protein Ack); cofactors: Mg2+; inhibited by phenylglyoxal, diethylpyrocarbonate
   enzyme: acetate kinase, gene not recorded; activated by Mg2+ (allosteric)
   enzyme: acetate kinase [Escherichia coli], encoded by ackA (b2296); cofactors: Mg2+; inhibited by p-chloromercuribenzoate; located in cytosol
   enzyme: acetate kinase [Chlamydomonas reinhardtii], encoded by ACK1 (A8J000); located in chloroplast
   enzyme: acetate kinase [Clostridium kluyveri], encoded by ackA (CKL_1391)
   enzyme: acetate kinase [Mycoplasma pneumoniae], encoded by ackA (MPN_533); located in cytosol
   enzyme: acetate kinase [Methanosarcina thermophila], encoded by ack

Genes (33): kamA, kamE, kamD, kdd, kce, kal, ctfA, ctfB, PS417_10515, ACAT1, mvaE, thlA1, phbA, bktB, Msed_0656, atoB, phaA, ACAT2, thl, Mpe_A3367, ERG10, AACT2, AACT1, pta, eutD, PAT2, pduL, eutP, ackA, purT, ACK1, eutQ, ack
